Glycolysis in Thermoanaerobacter pseudethanolicus (strain ATCC 33223 / 39E) (Clostridium thermohydrosulfuricum)

Class: Carbohydrate degradation

Sub-pathway: D-glyceraldehyde 3-phosphate and glycerone phosphate from D-glucose
Step 2 of 4: Glucose-6-phosphate isomerase, gene pgi (Teth39_0694), UniProt B0K7V7, EC 5.3.1.9
  alpha-D-glucose 6-phosphate = beta-D-fructose 6-phosphate [RHEA:11816]
  Location: Cytoplasm
  Function: Catalyzes the reversible isomerization of glucose-6-phosphate to fructose-6-phosphate.
  Evidence for the pathway: by sequence model
Step 3 of 4: ATP-dependent 6-phosphofructokinase, gene pfkA (Teth39_0683), UniProt B0K7U7, EC 2.7.1.11
  beta-D-fructose 6-phosphate + ATP = beta-D-fructose 1,6-bisphosphate + ADP + H(+) [RHEA:16109]
  Cofactors: Mg(2+)
  Regulation: Allosterically activated by ADP and other diphosphonucleosides, and allosterically inhibited by phosphoenolpyruvate.
  Location: Cytoplasm
  Evidence for the pathway: by sequence model

Sub-pathway: D-glyceraldehyde 3-phosphate from glycerone phosphate
Step 1 of 1: Triosephosphate isomerase, gene tpiA (Teth39_0733), UniProt B0K880, EC 5.3.1.1
  D-glyceraldehyde 3-phosphate = dihydroxyacetone phosphate [RHEA:18585]
  Location: Cytoplasm
  Function: Involved in the gluconeogenesis. Catalyzes stereospecifically the conversion of dihydroxyacetone phosphate (DHAP) to D-glyceraldehyde-3-phosphate (G3P).
  Evidence for the pathway: by sequence model

Sub-pathway: pyruvate from D-glyceraldehyde 3-phosphate
Step 3 of 5: 2,3-bisphosphoglycerate-dependent phosphoglycerate mutase, gene gpmA (Teth39_0233), UniProt B0KBW9, EC 5.4.2.11
  (2R)-2-phosphoglycerate = (2R)-3-phosphoglycerate [RHEA:15901]
  Function: Catalyzes the interconversion of 2-phosphoglycerate and 3-phosphoglycerate.
  Evidence for the pathway: by sequence model
Step 4 of 5: Enolase, gene eno (Teth39_0735), UniProt B0K882, EC 4.2.1.11
  (2R)-2-phosphoglycerate = phosphoenolpyruvate + H2O [RHEA:10164]
  Cofactors: Mg(2+)
  Location: Cytoplasm. Secreted. Cell surface
  Function: Catalyzes the reversible conversion of 2-phosphoglycerate (2-PG) into phosphoenolpyruvate (PEP). It is essential for the degradation of carbohydrates via glycolysis.
  Evidence for the pathway: by sequence model
